anthranilate 3-monooxygenase (FAD) / 4-hydroxyphenylacetate 3-monooxygenase
KEGG ortholog K16901
EC: 1.14.14.8, 1.14.14.9

Reactions catalysed:
- 4-Hydroxyphenylacetate + Oxygen + NADH + H+ <=> 3,4-Dihydroxyphenylacetate + NAD+ + H2O (R02698)
- 3-Hydroxyphenylacetate + Oxygen + NADH + H+ <=> 3,4-Dihydroxyphenylacetate + NAD+ + H2O (R03299)
- Anthranilate + FADH2 + Oxygen <=> 3-Hydroxyanthranilate + FAD + H2O (R09517)

Pathways:
- Tyrosine metabolism (map00350)
- Tryptophan metabolism (map00380)
- Metabolic pathways (map01100)
- Microbial metabolism in diverse environments (map01120)
- Degradation of aromatic compounds (map01220)

Functional classification:
- Enzymes > 1. Oxidoreductases > 1.14  Acting on paired donors, with incorporation or reduction of molecular oxygen > 1.14.14  With reduced flavin or flavoprotein as one donor, and incorporation of one atom of oxygen into the other donor > 1.14.14.8  anthranilate 3-monooxygenase (FAD)
- Enzymes > 1. Oxidoreductases > 1.14  Acting on paired donors, with incorporation or reduction of molecular oxygen > 1.14.14  With reduced flavin or flavoprotein as one donor, and incorporation of one atom of oxygen into the other donor > 1.14.14.9  4-hydroxyphenylacetate 3-monooxygenase

Cross-references:
- GO: 0052881

References:
- Liu X et al. Characterization of the anthranilate degradation pathway in Geobacillus thermodenitrificans NG80-2. Microbiology 156:589-95 (2010) PMID:19942660
